Pathway figure: Comprehensive elaboration of circular RNA in multiple myeloma
Paper: Comprehensive elaboration of circular RNA in multiple myeloma. Chunsheng Zhu, et al. Front Pharmacol. 2022;13:971070. PMC9483726, F3
Candidate Homo sapiens genes, from OCR of the figure and alias matching: MIR610, AKT3, BRD4, ATG14, MAPK4, MIR638, CDK6, SKP2, HDAC1, ABCG2

Caption: The role and regulatory mechanisms of circRNAs in MM. The schematic diagram depicts the known roles of circRNAs in MM progression and the ways that circRNAs are involved in miRNA-associated gene or gene regulatory pathway.
